MNXR185114: reaction in the MetaNetX namespace

Reaction: Reduced flavin + O2 + 7-deoxyloganetic alcohol = Flavin + 7-deoxyloganetic aldehyde + 2 H2O
Not balanced or not checked.
Compounds:
- Reduced flavin (MNXM728242; seedM:cpd21035), C12H11N4O2*, charge 0, SMILES [*]N1C2=CC(C)=C(C)C=C2NC2C(=O)NC(=O)N=C21
- O2 (MNXM735438; chebi:15379), O2, charge 0, SMILES O=O
- 7-deoxyloganetic alcohol (MNXM746645; chebi:141988), C10H16O3, charge 0, SMILES C[C@H]1CC[C@@H]2C(CO)=CO[C@@H](O)[C@@H]21
- Flavin (MNXM729101; seedM:cpd11630), C12H9N4O2*, charge 0, SMILES [*]N1C2=CC(C)=C(C)C=C2N=C2C(=O)NC(=O)N=C21
- 7-deoxyloganetic aldehyde (MNXM738963; chebi:141989), C10H14O3, charge 0, SMILES C[C@H]1CC[C@@H]2C(C=O)=CO[C@@H](O)[C@@H]21
- H2O (WATER; mnx:WATER), H2O, charge 0, SMILES [H]O[H]

The same reaction in each source database:
- ModelSEED rxn43377: O2 + Reduced flavin + 7-deoxyloganetic alcohol = 2 H2O + H+ + Flavin + (1R,4aS,7S,7aR)-1-hydroxy-7-methyl-1,4a,5,6,7,7a-hexahydrocyclopenta[c]pyran-4-carbaldehyde
